Relations of Homo sapiens GGA3 in Comparative Toxicogenomics Database, through Pathway Commons
Gene-to-gene relations here were derived automatically, often by joining two papers through a shared chemical. They need not mean that one gene acts on the other.

GGA3 has its state changed by ABCC1 [PMID 12018890, 23052202, 26598702]; AQP9 [PMID 15336539, 16968895, 19100828, 23563754, 25953102, 26598702]; CSF3 [PMID 22940758, 26598702]; SLC2A1 [PMID 17064664, 26598702].
GGA3 is affected by 2-methylcholine [PMID 21179406]; Arsenic Trioxide [PMID 26598702]; CGP 52608 [PMID 28238834]; FR900359 [PMID 37730182]; N(alpha)-methyl-L-tryptophan [PMID 31054353]; acrolein [PMID 32699268]; alpha-pinene [PMID 32699268]; benzo[a]pyrene [PMID 27901495]; cyclosporin A [PMID 25562108]; dicrotophos [PMID 28302478]; doxorubicin [PMID 29803840]; methylarsonous acid [PMID 18448484]; ozone [PMID 32699268]; paracetamol [PMID 22230336]; sodium arsenite [PMID 18448484, 21925251]; volatile organic compound [PMID 32699268].
GGA3 is in a complex with RORA.